FNTA (farnesyltransferase, CAAX box, alpha)
Signalling relations curated in SPIKE. Organism: Homo sapiens.

- Upstream: TGFBR1 activates (+) FNTA by phosphorylation [Kawabata 1995, PMID 8530343]
- Interacts with: TGFBR1 [PMID 8530343]; TGFB1 (IP) [PMID 16189514]; PTP4A3 (Y2H) [PMID 17145710]; FNTB (IP) [PMID 12036349, 16189514]; PTP4A2 (Y2H) [PMID 17145710, 17353931]; RAP2A (Y2H) [PMID 17145710]; ACVR1 (IP) [PMID 16189514]